acetyl tert-butyl dimethylindan
Danio rerio, Comparative Toxicogenomics Database, MeSH C033118

Effects on cell and tissue processes:
- [Cadmium affects metabolic process] which results in decreased abundance of acetyl tert-butyl dimethylindan, in Intestines (PMID 39288879)
- [[Cadmium co-treated with [Polypropylenes results in increased abundance of Microplastics]] affects metabolic process] which results in decreased abundance of acetyl tert-butyl dimethylindan, in Intestines (PMID 39288879)
- [[Cadmium co-treated with [Polyvinyl Chloride results in increased abundance of Microplastics]] affects metabolic process] which results in decreased abundance of acetyl tert-butyl dimethylindan, in Intestines (PMID 39288879)
